8(R)-HPETE (cpd02928) in ModelSEED biochemistry

formula C20H31O4, charge -1, mass 335.0; SMILES CCCCC/C=C\C/C=C\C=C\[C@@H](C/C=C\CCCC(=O)[O-])OO; InChIKey QQUFCXFFOZDXLA-GTYUHVKWSA-M

Synonyms: (5Z,8R,9E,11Z,14Z)-8-hydroperoxyicosa-5,9,11,14-tetraenoate; (5Z,9E,11Z,14Z)-(8R)-8-Hydroperoxyeicosa-5,9,11,14-tetraenoate; (5Z,9E,11Z,14Z)-(8R)-8-Hydroperoxyicosa-5,9,11,14-tetraenoate; (5Z,9E,11Z,14Z)-(8R)-8-Hydroxyperoxyeicosa-5,9,11,14-tetraenoate; (5Z,9E,11Z,14Z)-(8R)-8-Hydroxyperoxyicosa-5,9,11,14-tetraenoate; (8R)-HpETE; (8R)-HPETE; (8R)-hydroperoxy-(5Z,9E,11Z,14Z)-eicosatetraenoate

KEGG C04822; MetaCyc CPD-15854; ChEBI 57447

Formed in:
- O2 + Arachidonate => 8(R)-HPETE (rxn01165, EC 1.13.11.40)
Consumed in:
- 8(R)-HPETE => H2O + (5Z,9E,11Z,14Z)-8-oxoicosa-5,9,11,14-tetraenoate (rxn46803)
- 8(R)-HPETE => H2O + 8,9-epoxy-(5Z,9E,11Z,14Z)-eicosatetraenoate (rxn53129)